EC 2.7.99.1: triphosphate--protein phosphotransferase

Reaction catalysed:
- triphosphate + [microsomal-membrane protein] = diphosphate + [microsomal-membrane protein] phosphate
Other names: diphosphate--protein phosphotransferase; DiPPT; pyrophosphate-protein phosphotransferase
Comments:
- This enzyme was originally thought to use diphosphate as substrate but this has since been disproved.
- The activity is observed as the second part of a biphasic reaction after depletion of ATP.
- Tripolyphosphate is a contaminant of [gamma-(32)P]ATP.
- Formerly EC 2.7.1.104.
Class: Transferases (EC 2.-.-.-) > Transferring phosphorus-containing groups (EC 2.7.-.-) > Other protein kinases (EC 2.7.99.-)
